Curated chemical-gene interactions, Comparative Toxicogenomics Database
Organism: Rattus norvegicus

Interactions in context:
- [Creatine co-treated with the compound] results in decreased activity of CASP3 protein (PMID 21220914)
- the compound inhibits the reaction [Cyclic AMP results in increased activity of OAT protein] (PMID 2827574)

Effects on cell and tissue processes:
- [Creatine co-treated with the compound] results in decreased apoptotic process, in Myocytes, Cardiac, Cell Line (PMID 21220914)
- [acetosulfame affects carbohydrate metabolic process] which results in increased abundance of the compound metabolite, in Feces (PMID 35588986)
- [ammonium 2,3,3,3-tetrafluoro-2-(heptafluoropropoxy)-propanoate affects carbohydrate metabolic process] which results in increased abundance of the compound, in Liver (PMID 38583503)
- [Saccharin affects carbohydrate metabolic process] which results in increased abundance of the compound metabolite, in Feces (PMID 35588986)
- [[Vitamin E co-treated with Methomyl] affects D-ribose metabolic process] which results in decreased abundance of the compound, in Urine (PMID 28425351)
- [Benzo(a)pyrene affects pentose metabolic process] which results in increased abundance of the compound, in Lung (PMID 36736873)

Compound: Ribose (MeSH D012266)
